Pathway figure: Status of proteins that participate in the autophagy pathway in glioblastoma
Paper: Autophagic and Apoptotic Pathways as Targets for Chemotherapy in Glioblastoma. Cristina Trejo-Solís, et al. Int J Mol Sci. 2018 Dec;19(12):3773. PMC6320836, Figure 6
Text mining of the figure suggests these Homo sapiens genes: SQSTM1, EGFR, ULK1, CTNNB1, HIF1A, UVRAG, ATG5, ATG4C

Caption: Status of proteins that participate in the autophagy pathway in glioblastoma. A lower expression of autophagy-related proteins like ULK1/2, FIP200, Beclin-1, LC3, UVRAG, Bif-1, Atg4c, and Atg5 has been shown in glioblastoma with respect to lower-grade gliomas, which lead to the progression of astrocytic tumors by inhibiting cell death (both autophagic and apoptotic). Conversely, an increase in autophagy in astrocytic tumors under adverse conditions has been reported to induce tumor survival, progression, and therapeutic resistance through an accumulation of the protein p62, metabolic supply, and activation of transcription factors that regulate the positive expression of genes with an important role in the tumor process. Black arrows (↓) mean activation, red truncated arrow (⊥) means inhibition.
